CGAS-STING in Age-Related Diseases from Mechanisms to Therapies
The Role of cGAS-STING in Age-Related Diseases from Mechanisms to Therapies. Weitao Zheng, et al. Aging Dis. 2023 Aug 1;14(4):1145-1165. PMC10389832, F4

The cGAS-STING pathway in neoplasms. MUS81, docetaxel, paclitaxel, arginine starvation, and P. acnes contribute to the increase in dsDNA in the cytoplasm. Carboplatin upregulates the expression of TREX1, which increases cytosolic dsDNA. SHP2 phosphorylates PARP1 and inhibits DNA repair, resulting in the accumulation of dsDNA. Cytosolic dsDNA is recognized by cGAS, and downstream signaling pathways are activated. The activated cGAS-STING pathway induces apoptosis and antitumor immunity, and these effects together lead to tumor cell death. JAK2/STAT3 and ENPP1 can inhibit the cGAS-STING pathway.

Text mining of the figure suggests these Homo sapiens genes: TREX1, ENPP1, MUS81, IRF3, PARP1, STAT3, JAK2
